Reaction: 1,2-Diacyl-sn-glycerol(14:0/20:5(5Z,8Z,11Z,14Z,17Z)) (MNXM1091508) + Phosphatidylethanolamine(20:5(5Z,8Z,11Z,14Z,17Z)/16:1(9Z)) (MNXM1093901) = 1-20:5(5Z,8Z,11Z,14Z,17Z)-2-lysophosphatidylethanolamine (MNXM1091657) + Triacylglycerol (14:0/20:5(5Z,8Z,11Z,14Z,17Z)/16:1(9Z)) (MNXM1094164)
Not balanced or not checked.
Compounds:
- 1,2-Diacyl-sn-glycerol(14:0/20:5(5Z,8Z,11Z,14Z,17Z)) (MNXM1091508; biggM:12dgr140205n3)
- Phosphatidylethanolamine(20:5(5Z,8Z,11Z,14Z,17Z)/16:1(9Z)) (MNXM1093901; biggM:pe205n31619Z)
- 1-20:5(5Z,8Z,11Z,14Z,17Z)-2-lysophosphatidylethanolamine (MNXM1091657; biggM:1agpe205)
- Triacylglycerol (14:0/20:5(5Z,8Z,11Z,14Z,17Z)/16:1(9Z)) (MNXM1094164; biggM:tag140205n31619Z)

The same reaction in each source database:
- BiGG: 1-20:5(5Z,8Z,11Z,14Z,17Z)-2-lysophosphatidylethanolamine + Triacylglycerol (14:0/20:5(5Z,8Z,11Z,14Z,17Z)/16:1(9Z)) = 1,2-Diacyl-sn-glycerol(14:0/20:5(5Z,8Z,11Z,14Z,17Z)) + Phosphatidylethanolamine(20:5(5Z,8Z,11Z,14Z,17Z)/16:1(9Z))

Names: Phospholipid: diacylglycerol acyltransferase (14:0/20:5(5Z,8Z,11Z,14Z,17Z)/16:1(9Z))

Source identifiers: BiGG PLDAGAT_MYRS_EPA_HDE_PE_14_c
MetaNetX MNXR161672
